Organism: Homo sapiens
Source: TRRUST v2
Content: regulatory links found by sentence-based text mining and checked by hand

Repressed targets (2):
- CDH1 (cadherin 1): PMID 20714342
- FSHR (follicle stimulating hormone receptor): PMID 23086931

Transcription factor: MTA2 (metastasis associated 1 family member 2)
